L-arginine biosynthesis in Persephonella marina (strain DSM 14350 / EX-H1)

Class: Amino-acid biosynthesis

Sub-pathway: N(2)-acetyl-L-ornithine from L-glutamate
Step 2 of 4: Acetylglutamate kinase, gene argB (PERMA_1517), UniProt C0QRI8, EC 2.7.2.8
  N-acetyl-L-glutamate + ATP = N-acetyl-L-glutamyl 5-phosphate + ADP [RHEA:14629]
  Location: Cytoplasm
  Evidence for the pathway: by sequence model
